Causal activity model. Organism: Homo sapiens, Vaccinia virus WR.

1. ubiquitin-like ligase-substrate adaptor activity, enabled by KBTB1 [direct assay: PMID 30814284]
   input: KPNA2 [PMID 30814284]
   occurs in: host cell cytoplasm [PMID 30814284]
   part of: symbiont-mediated suppression of host NF-kappaB cascade [PMID 30814284]
   directly negatively regulates (-) step 3 (KPNA2 nuclear import signal receptor activity) [direct assay: PMID 30814284]

2. protein sequestering activity, enabled by NFKBIA [direct assay: PMID 1493333]
   input: RELA [PMID 1493333]
   occurs in: cytoplasm [PMID 1493333]
   part of: non-canonical NF-kappaB signal transduction [PMID 1493333]
   directly negatively regulates (-) step 3 (KPNA2 nuclear import signal receptor activity) [direct assay: PMID 1493333]

3. nuclear import signal receptor activity, enabled by KPNA2 [direct assay: PMID 32290222]
   input: RELA [PMID 23906023]
   occurs in: nuclear membrane [PMID 7635189]
   part of: protein import into nucleus [PMID 32290222]
   directly positively regulates (+) step 4 (RELA DNA-binding transcription factor activity) [direct assay: PMID 32290222]

4. DNA-binding transcription factor activity, enabled by RELA [direct assay: PMID 8413223]
   occurs in: chromatin [PMID 8413223]
   part of: non-canonical NF-kappaB signal transduction [PMID 8413223]

Gene products: KBTB1, KPNA2, NFKBIA, RELA

Model: Poxvirus-OPG184 inhibition of host NF-kappa-B via KPNA2 (Human-Poxvirus)